# Mutation-inactivated GNAS to PTH-PTH1R-PKA signaling pathway
KEGG network element N00289, Homo sapiens
Type: Variant

[Definition]
PTH -> PTH1R -> GNAS* // ADCY

[Steps]
1. PTH activates PTH1R.
2. PTH1R activates GNAS*.
3. GNAS* has lost its interaction with ADCY (ADCY1, ADCY2, ADCY3, ADCY4, ADCY5, ADCY6, ADCY7, ADCY8, ADCY9).

[Variants]
- 2778v2 (GNAS*)  GNAS inactivating mutation

[Genes]
- PTH; parathyroid hormone (GeneID 5741)
- PTH1R; parathyroid hormone 1 receptor (GeneID 5745)
- GNAS; GNAS complex locus (GeneID 2778)
- ADCY1; adenylate cyclase 1 (GeneID 107)
- ADCY2; adenylate cyclase 2 (GeneID 108)
- ADCY3; adenylate cyclase 3 (GeneID 109)
- ADCY4; adenylate cyclase 4 (GeneID 196883)
- ADCY5; adenylate cyclase 5 (GeneID 111)
- ADCY6; adenylate cyclase 6 (GeneID 112)
- ADCY7; adenylate cyclase 7 (GeneID 113)
- ADCY8; adenylate cyclase 8 (GeneID 114)
- ADCY9; adenylate cyclase 9 (GeneID 115)

[Network maps]
- CaSR-PTH signaling (nt06318)

[Diseases]
- Pseudohypoparathyroidism (H00244)

[References]
- Mantovani G et al. Pseudohypoparathyroidism and Gsalpha-cAMP-linked disorders: current view and open issues. Nat Rev Endocrinol 12:347-56 (2016) doi:10.1038/nrendo.2016.52
- Levine MA et al. Genetic basis for resistance to parathyroid hormone. Horm Res 60 Suppl 3:87-95 (2003) doi:10.1159/000074508
- Mannstadt M et al. Hypoparathyroidism. Nat Rev Dis Primers 3:17055 (2017) doi:10.1038/nrdp.2017.55
